Heme A biosynthesis in Methylorubrum extorquens (strain CM4 / NCIMB 13688) (Methylobacterium extorquens)

Class: Porphyrin-containing compound metabolism

Sub-pathway: heme A from heme O
Step 1 of 1: Heme A synthase, gene ctaA (Mchl_1888), UniProt B7KV80, EC 1.17.99.9
  Fe(II)-heme o + 2 A + H2O => Fe(II)-heme a + 2 AH2 [RHEA:63388]
  Cofactors: heme b
  Location: Cell membrane; Multi-pass membrane protein
  Evidence for the pathway: by sequence model
